formononetin-7-O-glucoside-6''-malonate (cpd24494) in ModelSEED biochemistry

formula C25H23O12, charge -1, mass 516.0; SMILES COc1ccc(-c2coc3cc(O[C@@H]4O[C@H](COC(=O)CC(=O)[O-])[C@@H](O)[C@H](O)[C@H]4O)ccc3c2=O)cc1; InChIKey RDTAGQKYPGLCBK-GOZZSVHWSA-M

Synonyms: 6"-O-malonylononin

MetaCyc CPD-4562

Formed in:
- H2O + ATP + Malonyl-CoA + Ononin <=> CoA + PPi + AMP + H+ + formononetin-7-O-glucoside-6''-malonate (rxn24008, EC 2.3.1.115)
- Malonyl-CoA + Ononin <=> CoA + formononetin-7-O-glucoside-6''-malonate (rxn48392)
Consumed in:
- H2O + formononetin-7-O-glucoside-6''-malonate => H+ + Malonate + Ononin (rxn24009)